MNXR193891: reaction in the MetaNetX namespace

Reaction: Pinoresinol diglucoside (MNXM1132900) + 2 H2O (WATER) = 2 D-glucose (MNXM1364061) + (+)-pinoresinol (MNXM5999)
Mass and charge balanced.
Compounds:
- Pinoresinol diglucoside (MNXM1132900; chebi:228899), C32H42O16, charge 0, SMILES COC1=C(O[C@@H]2O[C@H](CO)[C@@H](O)[C@H](O)[C@H]2O)C=CC([C@H]2OC[C@H]3[C@@H]2CO[C@@H]3C2=CC(OC)=C(O[C@@H]3O[C@H](CO)[C@@H](O)[C@H](O)[C@H]3O)C=C2)=C1
- H2O (WATER; mnx:WATER), H2O, charge 0, SMILES [H]O[H]
- D-glucose (MNXM1364061; chebi:4167), C6H12O6, charge 0, SMILES OC[C@H]1OC(O)[C@H](O)[C@@H](O)[C@@H]1O
- (+)-pinoresinol (MNXM5999; chebi:40), C20H22O6, charge 0, SMILES COC1=C(O)C=CC([C@H]2OC[C@H]3[C@@H]2CO[C@@H]3C2=CC(OC)=C(O)C=C2)=C1
EC numbers: 2.4.1

The same reaction in each source database:
- MetaCyc RXN-22409: (+)-pinoresinol diglucoside + 2 H2O => (+)-pinoresinol + 2 D-glucopyranose
